Ketoprofen degradation pathway (EAWAG Biocatalysis/Biodegradation Database)

Ketoprofen Pathway Map
This pathway was started by Xiaochun Wang, University of Minnesota, BioC/MicE 5309, and completed by Sujana Mittapalli, University of Minnesota.
Ketoprofen (2-(3-Benzoylphenyl)propanoic acid) is a non-steroidal anti-inflammatory drug found in waste water treatment plants. It is used as a non-prescription drug and a topical application of ketoprofen has the side effect of photoallergic contact dermatitis (Devleeschouwer et al., 2008).
Ketoprofen degradation by a microbial consortium shown below proceeds along the pathway known for biphenyl and other compounds. The metabolites between ketoprofen and 2-{3-[Carboxylato(hydroxy)methyl]phenyl}propanoate are proposed. The latter compound and 2-[3-(Carboxylatocarbonyl)phenyl]propanoate were observed in high concentrations (Quintana et al., 2005).
White-rot fungus Trametes versicolor degrades ketoprofen. The initial degradation is reduction of the ketone group, to form 2-[(3-Hydroxy(phenyl)methyl)phenyl]-propanoic acid, the first metabolite below. The metabolites 2-(3-Benzoyl-4-hydroxyphenyl)-propanoic acid and 2-[3-(4-Hydroxybenzoyl)phenyl]-propanoic acid, hydroxylated derivatives, were observed in minor quantities (Marco-Urrea et al., 2010).

Reactions in order from the starting compound:
1. ketoprofen oxidoreductase (EC 1.1.-.-): Ketoprofen (CC(C([O-])=O)c1cccc(c1)C(=O)c1ccccc1) + 2H+ + 2e- => 2-[(3-Hydroxy(phenyl)methyl)phenyl]-propanoate (CC(C([O-])=O)c1cccc(c1)C(O)c1ccccc1); reference: Quintana JB, Weiss S, Reemtsma T. Water Res (2005) 39(12): 2654-64.
2. 2-[(3-hydroxy(phenyl)methyl)phenyl]-propanoate dioxygenase (EC 1.14.-.-): 2-[(3-Hydroxy(phenyl)methyl)phenyl]-propanoate (CC(C([O-])=O)c1cccc(c1)C(O)c1ccccc1) + O2 + 2e- + 2H+ => 2-{3-[(2,3-Dihydroxyphenyl)(hydroxy)methyl]phenyl}propanoate (CC(C([O-])=O)c1cccc(c1)C(O)c1cccc(O)c1O) + 2e- + 2H+; via [2-{3-[(2,3-Dihydroxyphenyl)(hydroxy)methyl]phenyl}propanoate]; rule bt0353: mono-carbon-substituted Benzenoid to 1-substituted-2,3-dihydroxy Benzenoid; reference: Quintana JB, Weiss S, Reemtsma T. Water Res (2005) 39(12): 2654-64.
3. 2-{3-[(2,3-dihydroxyphenyl)(hydroxy)methyl]phenyl}propanoate dioxygenase (EC 1.13.11.-): 2-{3-[(2,3-Dihydroxyphenyl)(hydroxy)methyl]phenyl}propanoate (CC(C([O-])=O)c1cccc(c1)C(O)c1cccc(O)c1O) + O2 => (2E,4Z)-7-[3-(1-Carboxylatoethyl)phenyl]-2,7-dihydroxy-6-oxohepta-2,4-dienoate (CC(C([O-])=O)c1cccc(c1)C(O)C(=O)\C=C/C=C(/O)C([O-])=O) + H+; reference: Quintana JB, Weiss S, Reemtsma T. Water Res (2005) 39(12): 2654-64.
4. (2E,4Z)-7-[3-(1-carboxylatoethyl)phenyl]-2,7-dihydroxy-6-oxohepta-2,4-dienoic acid hydrolase (EC 3.7.1.-): (2E,4Z)-7-[3-(1-Carboxylatoethyl)phenyl]-2,7-dihydroxy-6-oxohepta-2,4-dienoate (CC(C([O-])=O)c1cccc(c1)C(O)C(=O)\C=C/C=C(/O)C([O-])=O) + H2O => 2-{3-[Carboxylato(hydroxy)methyl]phenyl}propanoate (CC(C([O-])=O)c1cccc(c1)C(O)C([O-])=O) + cis-2-Hydroxypenta-2,4-dienoate (O\C(=C\C=C)C([O-])=O) + H+; reference: Quintana JB, Weiss S, Reemtsma T. Water Res (2005) 39(12): 2654-64.
5. 2-{3-[carboxylato(hydroxy)methyl]phenyl}propanoate dehydrogenase (EC 1.1.-.-): 2-{3-[Carboxylato(hydroxy)methyl]phenyl}propanoate (CC(C([O-])=O)c1cccc(c1)C(O)C([O-])=O) => 2-[3-(Carboxylatocarbonyl)phenyl]propanoate (CC(C([O-])=O)c1cccc(c1)C(=O)C([O-])=O) + 2H+ + 2e-; rule bt0002: secondary Alcohol to Ketone; reference: Quintana JB, Weiss S, Reemtsma T. Water Res (2005) 39(12): 2654-64.
6. no enzyme named: 2-[3-(Carboxylatocarbonyl)phenyl]propanoate (CC(C([O-])=O)c1cccc(c1)C(=O)C([O-])=O) => Carbon Dioxide (O=C=O); reference: Quintana JB, Weiss S, Reemtsma T. Water Res (2005) 39(12): 2654-64.

Text map:
                                                                 Ketoprofen
                                                            microbial consortium
                                                                     |
                                                                     | ketoprofen
                                                                     | oxidoreductase
                                                                     |
                                                                     v
                                                       2-[(3-Hydroxy(phenyl)methyl)
                                                            phenyl]-propanoate
                                                                     |
                                                                     | 2-[(3-hydroxy(phenyl)methyl)
                                                                     | phenyl]-propanoate
                                                                     | dioxygenase
                                                                     |
                                                                     v
	                                                2-{3-[(2,3-Dihydroxyphenyl)
	                                             (hydroxy)methyl]phenyl}propanoate
                                                                     |
                                                                     | 2-{3-[(2,3-dihydroxyphenyl)
                                                                     | (hydroxy)methyl]phenyl}propanoate
                                                                     | dioxygenase
                                                                     |
                                                                     v
                                                      (2E,4Z)-7-[3-(1-Carboxylatoethyl)
                                                      phenyl]-2,7-dihydroxy-6-oxohepta-
                                                              2,4-dienoate
                                                                     |
                                                                     | (2E,4Z)-7-[3-(1-carboxylatoethyl)
                                                                     | phenyl]-2,7-dihydroxy-6-oxohepta-
                                                                     | 2,4-dienoate hydrolase
                                                                     |
                                                                     v
                                                        2-{3-[Carboxylato(hydroxy)
                                                         methyl]phenyl}propanoate
                                                                     |
                                                                     | 2-{3-[carboxylato(hydroxy)
                                                                     | methyl]phenyl}propanoate
                                                                     | dehydrogenase
                                                                     |
                                                                     v
                                                        2-[3-(Carboxylatocarbonyl)
                                                            phenyl]propanoate
                                                                     |
                                                                     |
                                                                     |
                                                                     v A
                                                                     |
                                                                     |
                                                                     |
                                                                     v
								    CO2